Organism: Pelotomaculum thermopropionicum (strain DSM 13744 / JCM 10971 / SI)

Sub-pathway: CoA from (R)-pantothenate
Step 1 of 5: Type III pantothenate kinase, gene coaX (PTH_0258), UniProt A5D5P9, EC 2.7.1.33
  (R)-pantothenate + ATP = (R)-4'-phosphopantothenate + ADP + H(+) [RHEA:16373]
  Cofactors: NH4(+), K(+)
  Location: Cytoplasm
  Evidence for the pathway: by sequence model

Pathway: coenzyme A biosynthesis (cofactor biosynthesis) in Pelotomaculum thermopropionicum (strain DSM 13744 / JCM 10971 / SI).
